Caption: Hypothesized transformation pathway of guaiacol by Il-DyP4. Reaction mixtures (15 mL) contained 1 mM guaiacol, 0.5 μg/mL enzyme, and 0.1 mM H2O2 in 10 mM sodium tartrate buffer (pH 3.5). After the reaction proceeded for 5 min at 35°C, freeze-drying was conducted for dehydration, then 1 mL of water was added for redissolution and centrifugation. The resulting supernatant was used for LC–MS analysis
Paper: Unveiling the mechanism of dye-decolorizing peroxidase (DyP): unique anthraquinone-directed catalysis exposes a dual-function peroxidase. Peilin Lin, et al. Appl Environ Microbiol. 2026 May;92(5). PMC13188919, F6
Pathway figure: Hypothesized transformation pathway of guaiacol by Il-DyP4
